EC 2.7.1.90: diphosphate-fructose-6-phosphate 1-phosphotransferase (BRENDA) (part 2 of 6)
Reaction: diphosphate + D-fructose 6-phosphate = phosphate + D-fructose 1,6-bisphosphate

Substrates and products (continued):
- diphosphate + D-fructose 6-phosphate <=> phosphate + D-fructose 1,6-bisphosphate (specific for diphosphate as phosphor donor); further papers [Arimoto 2002, Roberson 2001, Siebers 2001]
- diphosphate + D-fructose 6-phosphate <=> phosphate + D-fructose 1,6-bisphosphate (specific for diphosphate as phosphor donor; product: arsenate can replace phosphate in the reverse reaction); Entamoeba histolytica, Entamoeba histolytica DKB, Acholeplasma laidlawii, Acholeplasma laidlawii B-PG9 [Reeves 1976, Pollack 1986]
- diphosphate + D-fructose 6-phosphate <=> phosphate + D-fructose 1,6-bisphosphate (strong specificity for diphosphate as a phosphoryl donor); Methylococcus capsulatus [Reshetnikov 2008]
- diphosphate + D-fructose 6-phosphate <=> phosphate + D-fructose 1,6-bisphosphate (substrate Mg-diphosphate); Ananas comosus [Tripodi 1997]
- diphosphate + D-fructose 6-phosphate <=> phosphate + D-fructose 1,6-bisphosphate (substrates are Mg2+-chelated complexes of phosphate and diphosphate, respectively, not uncomplexed ligands); Giardia intestinalis, Giardia intestinalis Portland-1 / ATCC 30888 [Phillips 1995]
- diphosphate + D-fructose 6-phosphate <=> phosphate + D-fructose 1,6-bisphosphate (the enzyme is highly active, nonallosteric and stringently specific to diphosphate as the phosphoryl donor); Methylotuvimicrobium alcaliphilum, Methylotuvimicrobium alcaliphilum 20Z [Rozova 2010]
- diphosphate + D-fructose 6-phosphate <=> phosphate + D-fructose 1,6-bisphosphate (the enzyme is highly specific to diphosphate as the phosphoryl donor); Methylosinus trichosporium, Methylobacterium nodulans, Methylobacterium nodulans ORS 2060 [Rozova 2012]
- diphosphate + D-fructose 6-phosphate <=> phosphate + D-fructose 1,6-diphosphate; Musa cavendishii, Entamoeba histolytica, Zea mays [Turner 2003, Saavedra 2005, Costa dos Santos 2003]
- diphosphate + D-ribulose 5-phosphate -> ? (1.4% activity compared to D-fructose 6-phosphate); Methylosinus trichosporium [Rozova 2012]
- diphosphate + D-ribulose 5-phosphate -> phosphate + ?; Methylococcus capsulatus [Reshetnikov 2008]
- diphosphate + D-sedoheptulose 6-phosphate -> phosphate + D-sedoheptulose 1,6-bisphosphate (low efficiency); Methylotuvimicrobium alcaliphilum, Methylotuvimicrobium alcaliphilum 20Z [Rozova 2010]
- diphosphate + D-sedoheptulose 7-phosphate -> phosphate + D-sedoheptulose 1,7-bisphosphate; Methylosinus trichosporium, Methylobacterium nodulans, Methylobacterium nodulans ORS 2060 [Rozova 2012]
- diphosphate + D-sedoheptulose 7-phosphate <=> phosphate + D-sedoheptulose 1,7-bisphosphate; Propionibacterium freudenreichii subsp. shermanii, Entamoeba histolytica, Entamoeba histolytica K-9 / ATCC 30015 [Bertagnolli 1986, Reeves 1982]
- diphosphate + sedoheptulose 7-phosphate -> phosphate + ?; Methylococcus capsulatus [Reshetnikov 2008]
- diphosphate + sedoheptulose 7-phosphate -> phosphate + D-sedoheptulose 1,7-bisphosphate; Vigna radiata [Bertagnolli 1986]
- diphosphate + sedoheptulose 7-phosphate -> phosphate + sedoheptulose 1,7-bisphosphate (the enzyme has similar affinity for D-fructose 6-phosphate and sedoheptulose 7-phosphate); Acetivibrio thermocellus, Acetivibrio thermocellus DSM 1313 [Koendjbiharie 2020]
- diphosphate + sedoheptulose 7-phosphate -> phosphate + sedoheptulose 1,7-bisphosphate (the enzyme has similar affinity for D-fructose 6-phosphate sedoheptulose 7-phosphate); Pseudoclostridium thermosuccinogenes [Koendjbiharie 2020]
- phosphate + D-fructose 1,6-bisphosphate <=> diphosphate + D-fructose 6-phosphate; Methylosinus trichosporium, Methylobacterium nodulans, Methylobacterium nodulans ORS 2060, Xanthomonas campestris pv. campestris, Xanthomonas campestris pv. campestris B100 [Rozova 2012, Frese 2014]
- phosphate + D-fructose 1,6-bisphosphate <=> diphosphate + D-fructose 6-phosphate (the enzyme is more specific for the reverse reaction substrate D-fructose-1,6-bisphosphate than for the forward reaction substrate); Methylotuvimicrobium alcaliphilum, Methylotuvimicrobium alcaliphilum 20Z [Rozova 2010]
- phosphate + D-fructose 1,6-diphosphate <=> diphosphate + D-fructose 6-phosphate; Musa cavendishii, Entamoeba histolytica [Turner 2003, Saavedra 2005]
- phosphate + D-glucose 1,6-bisphosphate -> ? (no activity); Propionibacterium freudenreichii subsp. shermanii [O'Brien 1975]
- phosphate + D-glucose 1,6-bisphosphate -> ? (reaction at about 70% of the rate with D-fructose 1,6-bisphosphate); Rhodospirillum rubrum, Rhodospirillum rubrum S1 [Pfleiderer 1980]
- triphosphate + D-fructose 6-phosphate <=> diphosphate + D-fructose 1,6-bisphosphate (82% of activity with diphosphate); Dictyoglomus thermophilum, Dictyoglomus thermophilum Rt46 B.1 [Ding 1999]

Cofactors:
- the enzyme acts ATP-independent; Zea mays [Guo 2012]

Metals and ions:
- no activation by (NH4)2SO4; Acholeplasma laidlawii [Pollack 1986]
- no activation by Ba2+, Sn2+, Sr2+; Triticum aestivum [Mahajan 1989]
- no activation by Cu2+; Phaseolus vulgaris, Triticum aestivum [Botha 1987, Mahajan 1989]
- no activation by Fe2+; Phaseolus vulgaris [Botha 1987]
- no activation by Ni2+; Entamoeba histolytica [Reeves 1976]
- no activation by Zn2+; Entamoeba histolytica, Acholeplasma laidlawii, Rhodospirillum rubrum, Phaseolus vulgaris [Reeves 1976, Pollack 1986, Pfleiderer 1980, Botha 1987]
- Ca2+ (activates 120% at 0.1 mM); Dictyoglomus thermophilum [Ding 1999]
- Co2+; Phaseolus vulgaris, Vigna radiata, Dictyoglomus thermophilum [Botha 1987, Anderson 1982, Ding 1999]
- Co2+ (at 1 mM concentration Co2+ can replace Mg2+ (about 50% of Mg2+ activity)); Methylobacterium nodulans [Rozova 2012]
- Co2+ (at low concentration (0.01 mM), Co2+ ions can replace Mg2+ (about 39% of the Mg2+ activity)); Methylotuvimicrobium alcaliphilum [Rozova 2010]
- Co2+ (inhibitory at high concentration); Acholeplasma laidlawii [Pollack 1986]
- Co2+ (less effective than Mg2+); Entamoeba histolytica, Cucumis sativus, Acholeplasma laidlawii, Ricinus communis [Reeves 1976, Botha 1986, Pollack 1986, Kombrink 1984b]
- Co2+ (less effective than Mn2+); Entamoeba histolytica, Acholeplasma laidlawii [Reeves 1976, Pollack 1986]
- Co2+ (no activation of forward reaction); Solanum lycopersicum, Triticum aestivum [Kobayashi 1992, Mahajan 1989]
- Co2+ (no activitaion); Rhodospirillum rubrum, Solanum lycopersicum, Triticum aestivum [Pfleiderer 1980, Kobayashi 1992, Mahajan 1989]
- divalent cations (Mn2+ or Mg2+); Naegleria fowleri, Naegleria gruberi, Cucumis sativus, Acholeplasma laidlawii, Ricinus communis, Vigna radiata, Entamoeba histolytica [Mertens 1993, Botha 1986, Pollack 1986, Kombrink 1984b, Anderson 1982, Reeves 1982]
- divalent cations (activates 120% at 0.1 mM); Dictyoglomus thermophilum [Ding 1999]
- divalent cations (descending order Mg2+, Mn2+ and Co2+); Cucumis sativus, Acholeplasma laidlawii, Phaseolus vulgaris [Botha 1986, Pollack 1986, Botha 1987]
- divalent cations (desecending order Mn2+, Mg2+, Co2+); Entamoeba histolytica, Phaseolus vulgaris [Reeves 1976, Botha 1987]
- divalent cations (required); Entamoeba histolytica, Naegleria fowleri, Naegleria gruberi, Cucumis sativus, Acholeplasma laidlawii, Ricinus communis, Phaseolus vulgaris, Vigna radiata, Thermoproteus tenax [Reeves 1976, Mertens 1993, Botha 1986, Pollack 1986, Kombrink 1984b, Botha 1987, Anderson 1982, Reeves 1982, Siebers 2001]
- Fe2+ (activates 120% at 0.1 mM); Dictyoglomus thermophilum [Ding 1999]
- K+ (activates 140% at 10 mM); Dictyoglomus thermophilum [Ding 1999]
- K+ (slightly activating in forward reaction); Solanum lycopersicum [Kobayashi 1992]
- Mg2+; Ananas comosus, Giardia intestinalis, Entamoeba histolytica, Spinacia oleracea, Treponema pallidum [Wieland Carnal 1979, Li 1995, Deng 2000, Theodorou 2001, Roberson 2001]
- Mg2+ (enzyme requires 0.5 mM in the forward reaction, 0.0008 mM in the reverse reaction); Entamoeba histolytica [Reeves 1976]
- Mg2+ (inhibitory at high concentration); Vigna radiata, Ricinus communis [Ashihara 1984, Kombrink 1984b]
- Mg2+ (less effective than Mn2+); Entamoeba histolytica, Solanum lycopersicum [Reeves 1976, Kobayashi 1992]
- Mg2+ (magnesium diphosphate is the actual substrate of forward reaction); Propionibacterium freudenreichii [Bertagnolli 1984, Ladror 1991]
- Mg2+ (mainly required for the forward reaction); Propionibacterium freudenreichii [Bertagnolli 1984]
- Mg2+ (optimal at 0.5-3.5 mM); Dictyoglomus thermophilum [Ding 1999]
- Mg2+ (product inhibition of reverse reaction, kinetics); Propionibacterium freudenreichii [Bertagnolli 1984]
- Mg2+ (required for activity); Methylotuvimicrobium alcaliphilum [Rozova 2010]
- Mg2+ (required for maximal activity, Co2+ or Mn2+ can substitute for Mg2+ with 63% and 48% of maximal activity); Methylococcus capsulatus [Reshetnikov 2008]
- Mg2+ (required, Km values of 0.03 mM (forward reaction) and 0.363 mM (reverse reaction) at pH 7.5 and 50°C); Methylobacterium nodulans [Rozova 2012]
- Mg2+ (required, Km values of 0.047 mM (forward reaction) and 0.36 mM (reverse reaction) at pH 7.5 and 30°C); Methylosinus trichosporium [Rozova 2012]
- Mg2+ (requirement); Vigna radiata, Entamoeba histolytica, Naegleria fowleri, Naegleria gruberi, Toxoplasma gondii, Phaseolus coccineus, Sansevieria trifasciata, Cucumis sativus, Acholeplasma laidlawii, Mesoplasma florum, Propionibacterium freudenreichii, Propionibacterium freudenreichii subsp. shermanii, Rubrivivax gelatinosus, Rhodospirillum rubrum, Ricinus communis, Spinacia oleracea, Solanum tuberosum, Glycine max, Phaseolus vulgaris, Triticum aestivum, Pisum sativum, Zea mays, Daucus carota, Brassica oleracea, Allium cepa, Persea americana, Acer saccharum, Kalanchoe blossfeldiana, Oryza sativa, Solanum lycopersicum, Giardia intestinalis, Brassica nigra, Hexamita inflata, Ananas comosus, Thermoproteus tenax [Ashihara 1984, Reeves 1974, Reeves 1976, Mertens 1993, Peng 1992, Kowalczyk 1987, Botha 1986, Kowalczyk 1984, Pollack 1986, Bertagnolli 1984, O'Brien 1975, Pfleiderer 1980, Bertagnolli 1986, Kombrink 1984a, Rowntree 1992, Kombrink 1984b, Macdonald 1986, Botha 1987, Kruger 1987, Wong 1988, Kruger 1988, Enomoto 1992, Kobayashi 1992, Mahajan 1989, Stitt 1989]
- Mg2+ (requirement); further papers [Anderson 1982, Reeves 1982, Ladror 1991, Phillips 1995, Theodorou 1996, Bruchhaus 1996, Phillips 1997, Tripodi 1997, Siebers 2001, Podesta 2003]
- Mg2+ (substrates are Mg2+-chelated complexes of phosphate and diphosphate, respectively, not uncomplexed ligands); Giardia intestinalis [Phillips 1995]
- Mn2+ (at 1 mM concentration Mn2+ can replace Mg2+ (81% of Mg2+ activity)); Methylosinus trichosporium [Rozova 2012]
- Mn2+ (at 1 mM concentration Mn2+ can replace Mg2+ (about 65% of Mg2+ activity)); Methylobacterium nodulans [Rozova 2012]
- Mn2+ (at low concentration (0.01 mM), Mn2+ ions can replace Mg2+ (about 39% of the Mg2+ activity)); Methylotuvimicrobium alcaliphilum [Rozova 2010]
- Mn2+ (inhibitory at high concentration); Acholeplasma laidlawii [Pollack 1986]
- Mn2+ (inhibitory in the forward reaction only, slightly activating in the reverse reaction); Solanum lycopersicum [Kobayashi 1992]
- Mn2+ (less effective than Mg2+); Cucumis sativus, Acholeplasma laidlawii, Ricinus communis, Vigna radiata [Botha 1986, Pollack 1986, Kombrink 1984b, Anderson 1982]
- Mn2+ (not required); Rhodospirillum rubrum [Pfleiderer 1980]
- Mn2+ (requirement); Entamoeba histolytica, Naegleria fowleri, Naegleria gruberi, Cucumis sativus, Acholeplasma laidlawii, Mesoplasma florum, Propionibacterium freudenreichii subsp. shermanii, Ricinus communis, Phaseolus vulgaris, Vigna radiata [Reeves 1976, Mertens 1993, Botha 1986, Pollack 1986, O'Brien 1975, Kombrink 1984b, Botha 1987, Anderson 1982]
- Na+ (activates 135% at 10 mM); Dictyoglomus thermophilum [Ding 1999]

Activators (+):
- neither inhibitory nor activating: oxaloacetic acid, glucose 6-phosphate, citric acid, isocitric acid, 2,3-bisphosphoglyceric acid and malic acid at 5 mM; Xanthomonas campestris pv. campestris [Frese 2014]
- no activation by ATP; Naegleria fowleri, Naegleria gruberi, Toxoplasma gondii, Acholeplasma laidlawii [Mertens 1993, Peng 1992, Pollack 1986]
- no activation by glucose 6-phosphate, UDPglucose, glucose, D-fructose, sucrose, pyruvate, malate, succinate or glycolate; Ricinus communis [Kombrink 1984a]
- no activation by or phosphoenolpyruvate, AMP, GDP, citrate, and ammonium sulfate; Acholeplasma laidlawii [Pollack 1986]
- no activation by polyphosphate, nucleoside triphosphates; Toxoplasma gondii, Acholeplasma laidlawii [Peng 1992, Pollack 1986]
- no effect of ADP, pyruvate, citrate, phosphoenolpyruvate; Thermoproteus tenax [Siebers 2001]
- not affected by ATP, AMP, citrate, pyruvate, and malate; Propionibacterium freudenreichii subsp. shermanii [O'Brien 1975]
- wounding of tubers increases the respiratory oxygen uptake significantly; Solanum tuberosum [Teramoto 2000]
- adenosine (slight activation); Naegleria fowleri [Mertens 1993]
- Aminoimidazolecarboxamide riboside (about 25% as efficient as AMP); Naegleria fowleri [Mertens 1993]
- AMP (activation, Triton X-100 enhances stimulation by AMP); Naegleria fowleri [Mertens 1993]
- AMP (no effect); Thermoproteus tenax [Siebers 2001]
- ATP (no effect); Thermoproteus tenax [Siebers 2001]
- ATP (slight activation of forward reaction); Rhodospirillum rubrum [Pfleiderer 1980]
- cAMP (forward reaction); Rhodospirillum rubrum [Pfleiderer 1980]
- cAMP (slight activation); Naegleria fowleri [Mertens 1993]
- citrate (no activation); Acholeplasma laidlawii [Pollack 1986]
- citrate (slight activation of forward reaction); Rhodospirillum rubrum [Pfleiderer 1980]
- CMP (slight activation); Naegleria fowleri [Mertens 1993]
- D-fructose 1,6-diphosphate (up to 24fold enhancement of glycolytic enzyme activity); Musa cavendishii [Turner 2003]
- D-fructose 2,6-bisphosphate; Vigna radiata, Cucumis sativus, Ricinus communis, Solanum tuberosum, Triticum aestivum [Ashihara 1984, Botha 1986, Bertagnolli 1986, Kombrink 1984a, Kruger 1988, Mahajan 1989, Stitt 1989, Anderson 1982, Teramoto 2000]
- D-fructose 2,6-bisphosphate (0.001 mM); Citrus sinensis [Ferreyra 2006]
- D-fructose 2,6-bisphosphate (11fold); Solanum lycopersicum [Kobayashi 1992]
- D-fructose 2,6-bisphosphate (20fold activation of forward reaction, 10fold increase in affinity for the substrates of both reaction directions); Ricinus communis [Kombrink 1984b]
- D-fructose 2,6-bisphosphate (60fold increase in affinity for fructose 6-phosphate and 3-5fold for fructose 1,6-bisohosphate); Brassica nigra [Theodorou 1996]
- D-fructose 2,6-bisphosphate (activating effect is greatly influenced by substrates of both directions, phosphoenolpyruvate, 3-phosphoglycerate, and ATP, kinetics); Spinacia oleracea [Theodorou 2001]
- D-fructose 2,6-bisphosphate (dependent on buffer type); Citrus sinensis [Van Praag 2000]
- D-fructose 2,6-bisphosphate (dependent on substrate concentrations); Glycine max [Macdonald 1986]
- D-fructose 2,6-bisphosphate (forward reaction only); Daucus carota, Solanum lycopersicum [Wong 1988, Kobayashi 1992]
- D-fructose 2,6-bisphosphate (increases the Vmax for the forward and reverse reactions by similar amounts); Saccharum hybrid cultivar [Groenewald 2007]
- D-fructose 2,6-bisphosphate (kinetics); Phaseolus vulgaris, Solanum tuberosum [Botha 1987, Podesta 2003]
- D-fructose 2,6-bisphosphate (no activation); Naegleria fowleri, Toxoplasma gondii, Acholeplasma laidlawii, Propionibacterium freudenreichii subsp. shermanii, Giardia intestinalis, Hexamita inflata, Thermoproteus tenax [Mertens 1993, Peng 1992, Pollack 1986, Bertagnolli 1986, Li 1995, Phillips 1997, Siebers 2001]
- D-fructose 2,6-bisphosphate (only weak activation in the reverse reaction); Ananas comosus [Tripodi 1997]
- D-fructose 2,6-bisphosphate (pH-dependent activation); Ananas comosus [Tripodi 1997]
- D-fructose 2,6-bisphosphate (pH-independent in forward and reverse reaction); Solanum tuberosum [Podesta 2003]
- D-fructose 2,6-bisphosphate (shifts pH-optimum for both reaction directions to slightly acidic); Oryza sativa, Brassica nigra [Enomoto 1992, Theodorou 1996]
- D-glucose (forward reaction); Solanum lycopersicum [Kobayashi 1992]
- D-glucose (no effect); Thermoproteus tenax [Siebers 2001]
- D-Glucose 1,6-bisphosphate; Vigna radiata [Anderson 1982]
- D-glucose 1-phosphate (no activation); Ricinus communis [Kombrink 1984a]
- D-glucose 1-phosphate (reverse reaction); Solanum lycopersicum [Kobayashi 1992]
- dAMP (activation, about 25% as efficient as AMP); Naegleria fowleri [Mertens 1993]
- GMP (activation, about 35% as efficient as AMP); Naegleria fowleri [Mertens 1993]
- IMP (activation, about 35% as efficient as AMP); Naegleria fowleri [Mertens 1993]
- MgADP- (activation, about 15% as efficient as AMP); Naegleria fowleri [Mertens 1993]
- MgATP2- (activation, about 15% as efficient as AMP); Naegleria fowleri [Mertens 1993]
- NaCl (100 mM, increase in activity to 150% of control, inhibitory above 150 mM); Bruguiera sexangula [Suzuki 2005]
- NAD+ (slight activation); Naegleria fowleri [Mertens 1993]
- phosphate (slight activation); Naegleria fowleri [Mertens 1993]
- Polyethylene glycol (stimulation, synergistic with AMP); Naegleria fowleri [Mertens 1993]
- UMP (slight activation); Naegleria fowleri [Mertens 1993]
- XMP (slight activation); Naegleria fowleri [Mertens 1993]

Inhibitors (-):
- addition of citrate, pyruvate, phosphoenolpyruvate, L-serine, phosphoglycerate, ATP, ADP, AMP, NADP, NADs and NADPH to the assay mixture has no effect on activity; Methylococcus capsulatus [Reshetnikov 2008]
- neither inhibitory nor activating: oxaloacetic acid, glucose 6-phosphate, citric acid, isocitric acid, 2,3-bisphosphoglyceric acid and malic acid at 5 mM; Xanthomonas campestris pv. campestris [Frese 2014]
- no effect of glucose, pyruvate, fructose 2,6-bisphosphate; Thermoproteus tenax [Siebers 2001]
- no inhibition by 2-phosphoglycerate; Brassica nigra [Theodorou 1996]
- no inhibition by acetate, carbonate; Triticum aestivum [Mahajan 1989]
- no inhibition by ammonium sulfate, D-fructose 2,6-bisphosphate, GDP; no inhibition by nucleoside triphosphates; Acholeplasma laidlawii [Pollack 1986]
- no inhibition by cAMP; Rhodospirillum rubrum [Pfleiderer 1980]
- no inhibition by glucose, glucose 1-phosphate, sucrose, D-fructose, glycolate, succinate, UDPglucose; no inhibition by pyruvate, malate; Ricinus communis [Kombrink 1984a]
- no inhibition by nucleoside triphosphates; Toxoplasma gondii [Peng 1992]
- no inhibition by polyphosphate; Naegleria fowleri [Mertens 1993]
- not affected by ATP, AMP, citrate, pyruvate, and malate; Propionibacterium freudenreichii subsp. shermanii [O'Brien 1975]
- not affected by pyruvate, citrate, serine, phosphoglycerate, phosphoenolpyruvate, ATP, ADP, AMP, NADP+, NAD+ and NADPH; Methylotuvimicrobium alcaliphilum [Rozova 2010]
- not inhibited by ADP or AMP; Methylobacterium nodulans [Rozova 2012]
- 1,6-hexanediol-monophosphate; Propionibacterium freudenreichii subsp. shermanii [Bertagnolli 1986]
- 1,n-Alkanediol biphosphates (n: 2-9, weak); Propionibacterium freudenreichii subsp. shermanii, Vigna radiata [Bertagnolli 1986]
- 2,3-O-isopropylidene-alpha-L-sorbofuranose-1-phosphate (weak); Propionibacterium freudenreichii subsp. shermanii, Vigna radiata [Bertagnolli 1986]
- 2,5-anhydro-D-glucitol-6-phosphate; Propionibacterium freudenreichii subsp. shermanii, Vigna radiata [Bertagnolli 1986]
- 2,5-Anhydro-D-mannitol 1,6-bisphosphate (D-fructose 1,6-bisphosphate-analog, kinetics); Propionibacterium freudenreichii [Bertagnolli 1984]
- 3-[N-(2-phenylthioethyl)-N-methylamino]-1-hydroxypropylidene-1,1-bisphosphonate (i.e. CGP 48048, bisphosphonate, synthetic diphosphate analogue; inhibition of growth); Entamoeba histolytica [Bruchhaus 1996]
- 3-phospho-D-glycerate (diminishes the activating effect of fructose 2,6-bisphosphate); Spinacia oleracea [Theodorou 2001]
- 3-phospho-D-glycerate (no inhibition); Brassica nigra [Theodorou 1996]
- 3-phospho-D-glycerate (predominantly a competitive inhibitor); Ricinus communis [Kombrink 1984a]
- 3-phosphoglycerate; Ricinus communis [Kombrink 1984a]
- ADP; Ricinus communis [Kombrink 1984a]
- ADP (50% inhibition in the forward reaction and complete inhibition in the reverse reaction at 1 mM); Methylosinus trichosporium [Rozova 2012]
- ADP (forward reaction, as Mg2+-complex); Brassica nigra [Theodorou 1996]
- ADP (kinetics); Rhodospirillum rubrum [Pfleiderer 1980]
- ADP (no inhibition); Acholeplasma laidlawii, Thermoproteus tenax [Pollack 1986, Siebers 2001]
- ADP (weak); Entamoeba histolytica [Reeves 1976]
- alendronate (bisphosphonate, synthetic diphosphate analogue; inhibition of growth); Entamoeba histolytica [Bruchhaus 1996]
- AMP; Sansevieria trifasciata [Kowalczyk 1984]
- AMP (90% inhibition in the forward reaction and complete inhibition in the reverse reaction at 1 mM); Methylosinus trichosporium [Rozova 2012]
- AMP (kinetics); Rhodospirillum rubrum, Rubrivivax gelatinosus [Pfleiderer 1980]
- AMP (no inhibition); Acholeplasma laidlawii, Mesoplasma florum, Propionibacterium freudenreichii subsp. shermanii, Brassica nigra, Hexamita inflata, Thermoproteus tenax [Pollack 1986, O'Brien 1975, Theodorou 1996, Phillips 1997, Siebers 2001]
- AMP (weak); Ricinus communis [Kombrink 1984a]
- ATP; Ricinus communis [Kombrink 1984a]
- ATP (diminishes the activating effect of fructose 2,6-bisphosphate); Spinacia oleracea [Theodorou 2001]
- ATP (forward reaction, as Mg2+-complex); Brassica nigra [Theodorou 1996]
- ATP (no inhibition); Naegleria fowleri, Toxoplasma gondii, Propionibacterium freudenreichii subsp. shermanii, Thermoproteus tenax [Mertens 1993, Peng 1992, O'Brien 1975, Siebers 2001]
- ATP (only at low concentrations of MgCl2, reverse reaction); Rhodospirillum rubrum [Pfleiderer 1980]
- bicarbonate; Triticum aestivum [Mahajan 1989]
- Ca2+; Entamoeba histolytica, Ricinus communis [Reeves 1976, Kombrink 1984b, Reeves 1982]
- Ca2+ (complete inhibition at 1 mM); Treponema pallidum [Roberson 2001]
- Ca2+ (complete inhibition in the forward reaction, slightly inhibitory in the reverse reaction); Solanum lycopersicum [Kobayashi 1992]
- citrate; Rhodospirillum rubrum [Pfleiderer 1980]
- citrate (no inhibition); Vigna radiata, Acholeplasma laidlawii, Mesoplasma florum, Propionibacterium freudenreichii subsp. shermanii, Brassica nigra, Thermoproteus tenax [Ashihara 1984, Pollack 1986, O'Brien 1975, Theodorou 1996, Siebers 2001]
- citrate (not relieved by Mg2+); Ricinus communis [Kombrink 1984a]
- Cl-; Solanum lycopersicum, Triticum aestivum, Citrus sinensis [Kobayashi 1992, Mahajan 1989, Van Praag 2000]
- Cl- (at high concentrations); Ricinus communis [Kombrink 1984b]
- clodronate (bisphosphonate, synthetic diphosphate analogue; inhibition of initial growth after inoculation); Entamoeba histolytica [Bruchhaus 1996]
- Co2+ (complete inhibition in the forward reaction, strong inhibition in the reverse reaction); Solanum lycopersicum [Kobayashi 1992]
- Co2+ (inhibitory at high concentration); Acholeplasma laidlawii [Pollack 1986]
- Cu2+ (85% inhibition at 0.2 mM); Treponema pallidum [Roberson 2001]
- Cu2+ (complete inhibition at 1 mM); Dictyoglomus thermophilum [Ding 1999]
- D-arabinose-5-phosphate (weak); Propionibacterium freudenreichii subsp. shermanii, Vigna radiata [Bertagnolli 1986]
- D-fructose 1,6-bisphosphate; Ricinus communis [Kombrink 1984b]
- D-fructose 1,6-bisphosphate (forward reaction, product inhibition, kinetics); Propionibacterium freudenreichii, Giardia intestinalis [Bertagnolli 1984, Phillips 1995]
- D-fructose 2,6-bisphosphate; Giardia intestinalis [Phillips 1995]
- D-fructose 2,6-bisphosphate (at high concentration; competitive versus D-fructose 1,6-bisphosphate, reverse reaction); Propionibacterium freudenreichii subsp. shermanii [Bertagnolli 1986]
- D-fructose 2,6-bisphosphate (competitive versus D-fructose 1,6-bisphosphate, reverse reaction); Giardia intestinalis [Li 1995]
- D-fructose 6-phosphate; Spinacia oleracea, Ricinus communis, Phaseolus vulgaris [Rowntree 1992, Kombrink 1984b, Botha 1987]
- D-fructose 6-phosphate (competitive versus D-fructose 1,6-bisphosphate and phosphate); Entamoeba histolytica [Reeves 1976]
- D-fructose 6-phosphate (reverse reaction, diminishes the activating effect of fructose 2,6-bisphosphate); Spinacia oleracea [Theodorou 2001]
- D-fructose 6-phosphate (reverse reaction, product inhibition, kinetics); Propionibacterium freudenreichii, Solanum tuberosum, Giardia intestinalis [Bertagnolli 1984, Rowntree 1992, Phillips 1995]
- D-glucitol-6-phosphate (weak); Propionibacterium freudenreichii subsp. shermanii, Vigna radiata [Bertagnolli 1986]
- D-glucose 6-phosphate (no inhibition); Ricinus communis, Brassica nigra [Kombrink 1984a, Theodorou 1996]
- D-glucose 6-phosphate (weak); Rhodospirillum rubrum, Rubrivivax gelatinosus [Pfleiderer 1980]
- D-tagatose 6-phosphate (kinetics, dead-end substrate); Propionibacterium freudenreichii [Bertagnolli 1984]
- D-tagatose-6-phosphate; Propionibacterium freudenreichii subsp. shermanii, Vigna radiata [Bertagnolli 1986]
- diethylene glycol-monophosphate (weak); Propionibacterium freudenreichii subsp. shermanii, Vigna radiata [Bertagnolli 1986]
- diphosphate; Entamoeba histolytica, Propionibacterium freudenreichii, Spinacia oleracea, Ricinus communis, Glycine max, Phaseolus vulgaris, Solanum lycopersicum [Reeves 1976, Bertagnolli 1984, Rowntree 1992, Kombrink 1984b, Macdonald 1986, Botha 1987, Kobayashi 1992]
- diphosphate (kinetics; reverse reaction); Solanum tuberosum, Giardia intestinalis [Rowntree 1992, Phillips 1995]
- diphosphate (kinetics; substrate-substrate interaction between phosphate and diphosphate in forward and reverse reaction); Solanum tuberosum [Stitt 1989]

References:
[Ashihara 1984] Ashihara, H.; Stupavska, S. Comparison of activities and properties of pyrophosphate- and adenosine triphosphate-dependent phosphofructokinases of black gram (Phaseolus mungo) seeds (1984), J. Plant Physiol., 116, 241-252.
[Reeves 1974] Reeves, R.E.; South, D.J.; Blytt, H.J.; Warren, L.G. Pyrophosphate:D-fructose 6-phosphate 1-phosphotransferase. A new enzyme with the glycolytic function of 6-phosphofructokinase (1974), J. Biol. Chem., 249, 7737-7741.
[Turner 2003] Turner, W.L.; Plaxton, W.C. Purification and characterization of pyrophosphate- and ATP-dependent phosphofructokinases from banana fruit (2003), Planta, 217, 113-121.
[Reeves 1976] Reeves, R.E.; Serrano, R.; South, D.J. 6-Phosphofructokinase (pyrophosphate). Properties of the enzyme from Entamoeba histolytica and its reaction mechanism (1976), J. Biol. Chem., 251, 2958-2962.
[Mertens 1993] Mertens, E.; De Jonckheere, J.; Van Schaftingen, E. Pyrophosphate-dependent phosphofructokinase from the amoeba Naegleria fowleri, an AMP-sensitive enzyme (1993), Biochem. J., 292, 797-803.
[Peng 1992] Peng, Z.Y.; Mansour, T.E. Purification and properties of a pyrophosphate-dependent phosphofructokinase from Toxoplasma gondii (1992), Mol. Biochem. Parasitol., 54, 223-230.
[Kowalczyk 1987] Kowalczyk, S. The characteristics of pyrophosphate: D-D-fructose-6-phosphate 1-phosphotransferases from Sansevieria trifasciata leaves and Phaseolus coccineus stems (1987), Acta Biochim. Pol., 34, 253-268.
[Botha 1986] Botha, F.C.; Small, J.G.C.; De Vries, C. Isolation and characterization of pyrophosphate:D-D-fructose-6-phosphate 1-phosphotransferase from cucumber seeds (1986), Plant Cell Physiol., 27, 1285-1295.
[Kowalczyk 1984] Kowalczyk, S.; Januszewska, B.; Cymerska, E.; Maslowski, P. The occurence of inorganic pyrophosphate;D-D-fructose-6-phosphate 1-phosphotransferase in higher plants. I. Initial characterization of partially purified enzyme from Sanseviera trifasciata leaves (1984), Physiol. Plant., 60, 31-37.
[Pollack 1986] Pollack, J.D.; Williams, M.V. PPi-dependent phosphofructotransferase (phosphofructokinase) activity in the mollicutes (mycoplasma) Acholeplasma laidlawii (1986), J. Bacteriol., 165, 53-60.
[Bertagnolli 1984] Bertagnolli, B.L.; Cook, P.F. Kinetic mechanism of pyrophosphate-dependent phosphofructokinase from Propionibacterium freudenreichii (1984), Biochemistry, 23, 4101-4108.
[O'Brien 1975] O'Brien, W.E.; Bowien, S.; Wood, H.G. Isolation and characterization of a pyrophosphate-dependent phosphofructokinase from Propionibacterium shermanii (1975), J. Biol. Chem., 250, 8690-8695.
[Pfleiderer 1980] Pfleiderer, C.; Klemme, J.H. Pyrophosphate-dependent D-D-fructose-6-phosphate-phosphotransferase in Rhodospirillaceae (1980), Z. Naturforsch. C, 35c, 229-238.
[Bertagnolli 1986] Bertagnolli, B.L.; Younathan, E.S.; Voll, R.J.; Pittman, C.E.; Cook, P.F. Carbohydrate substrate specificity of bacterial and plant pyrophosphate-dependent phosphofructokinases (1986), Biochemistry, 25, 4674-4681.
[Kombrink 1984a] Kombrink, E.; Kruger, N.J. Inhibition by metabolic intermediates of pyrophosphate:D-fructose 6-phosphate phosphotransferase from germinating castor bean endosperm (1984), Z. Pflanzenphysiol., 114, 443-453.
[Wieland Carnal 1979] Wieland Carnal, N.; Black, C.C. Pyrophosphate-dependent 6-phosphofructokinase, a new glycolytic enzyme in pineapple leaves (1979), Biochem. Biophys. Res. Commun., 86, 20-26.
[Rowntree 1992] Rowntree, E.G.; Kruger, N.J. Inhibition of pyrophosphate:D-fructose-6-phosphate 1-phosphotransferase by imidodiphosphate (1992), Plant Sci., 86, 183-189.
[Kombrink 1984b] Kombrink, E.; Kruger, N.J.; Beevers, H. Kinetic properties of pyrophosphate:D-fructose-6-phosphate phosphotransferase from germinating castor bean endosperm (1984), Plant Physiol., 74, 395-401.
[Macdonald 1986] Macdonald, F.D.; Preiss, J. The subcellular location and characteristics of pyrophosphate-D-fructose-6-phosphate 1-phosphotransferase from suspension cultured cells of soybean (1986), Planta, 167, 240-245.
[Botha 1987] Botha, F.C.; Small, J.G.C.; Burger, A.L. Characterization of pyrophosphate dependent phosphofructokinase from germinating bean seeds (1987), Plant Sci., 51, 151-157.
[Kruger 1987] Kruger, N.J.; Dennis, D.T. Molecular properties of pyrophosphate:D-fructose-6-phosphate phosphotransferase from potato tuber (1987), Arch. Biochem. Biophys., 256, 273-279.
[Wong 1988] Wong, J.H.; Kang, T.; Buchanan, B.B. A novel pyrophosphate D-fructose-6-phosphate 1-phosphotransferase from carrot roots. Relation to PFK from the same source (1988), FEBS Lett., 238, 405-410.
[Kruger 1988] Kruger, N.J.; Hammond, J.B.W. Molecular comparison of pyrophosphate- and ATP-dependent D-fructose 6-phosphate 1-phosphotransferase from potato tuber (1988), Plant Physiol., 86, 645-648.
[Enomoto 1992] Enomoto, T.; Ohyama, H.; Kodama, M. Purification and characterization of pyrophosphate: D-D-fructose 6-phosphate 1-phosphotransferase from rice seedlings (1992), Biosci. Biotechnol. Biochem., 56, 251-255.
[Kobayashi 1992] Kobayashi, M.; Funane, K.; Ohya, S.; Torikoshi, H.; Kurogi, M.; Ishiuchi, D. Pyrophosphate-dependent phosphofructokinase: its oligomeric froms in mature green tomato fruit (1992), Biosci. Biotechnol. Biochem., 56, 54-57.
[Mahajan 1989] Mahajan, R.; Singh, R. Properties of pyrophosphate:D-fructose-6-phosphate phosphotransferase from endosperm of developing wheat (Triticum aestivum L.) grains (1989), Plant Physiol., 91, 421-426.
[Stitt 1989] Stitt, M. Product inhibition of potato tuber pyrophosphate:D-fructose-6-phosphate phosphotransferase by phosphate and pyrophosphate (1989), Plant Physiol., 89, 628-633.
[Anderson 1982] Anderson, R.L.; Sabularse, D.C. Inorganic pyrophosphate: D-D-fructose-6-phosphate 1-phosphotransferase from mung bean (1982), Methods Enzymol., 90, 91-97.
[Reeves 1982] Reeves, R.E.; Lobelle-Rich, P.; Eubank, W.B. 6-Phosphofructokinase (pyrophosphate) from Entamoeba histolytica (1982), Methods Enzymol., 90, 97-102.
[Ladror 1991] Ladror, U.S.; Gollapudi, L.; Tripathi, R.L.; Latshaw, S.P.; Kemp, R.G. Cloning, sequencing, and expression of pyrophosphate-dependent phosphofructokinase from Propionibacterium freudenreichii (1991), J. Biol. Chem., 266, 16550-16555.
[Li 1995] Li, Z.; Phillips, N.F.B. Pyrophosphate-dependent phosphofructokinase from Giardia lamblia: purification and characterization (1995), Protein Expr. Purif., 6, 319-328.
[Phillips 1995] Phillips, N.F.; Li, Z. Kinetic mechanism of pyrophosphate-dependent phosphofructokinase from Giardia lamblia (1995), Mol. Biochem. Parasitol., 73, 43-51.
[Theodorou 1996] Theodorou, M.E.; Plaxton, W.C. Purification and characterization of pyrophosphate-dependent phosphofructokinase from phosphate-starved Brassica nigra suspension cells (1996), Plant Physiol., 112, 343-351.
[Bruchhaus 1996] Bruchhaus, I.; Jacobs, T.; Denart, M.; Tannich, E. Pyrophosphate-dependent phosphofructokinase of Entamoeba histolytica: molecular cloning, recombinant expression and inhibition by pyrophosphate analogs (1996), Biochem. J., 316, 57-63.
[Phillips 1997] Phillips, N.F.B.; Li, Z.; Lindmark, D.G. Isolation of a pyrophosphate-dependent phosphofructokinase from Hexamita inflata (1997), Mol. Biochem. Parasitol., 90, 377-380.
[Tripodi 1997] Tripodi, K.E.J.; Podesta, F.E. Purification and structural and kinetic characterization of the pyrophosphate:fructose-6-phosphate 1-phosphotransferase from the Crassulacean acid metabolism plant, pineapple (1997), Plant Physiol., 113, 779-786.
[Ding 1999] Ding, Y.H.; Ronimus, R.S.; Morgan, H.W. Purification and properties of the pyrophosphate-dependent phosphofructokinase from Dictyoglomus thermophilum Rt46 B.1 (1999), Extremophiles, 3, 131-137.
[Deng 2000] Deng, Z.; Wang, X.; Kemp, R.G. Site-directed mutagenesis of the fructose 6-phosphate binding site of the pyrophosphate-dependent phosphofructokinase of Entamoeba histolytica (2000), Arch. Biochem. Biophys., 380, 56-62.
[Van Praag 2000] Van Praag, E.; Tzur, A.; Zehavi, U.; Goren, R. Effect of buffer solutions on activation of Shamouti orange pyrophosphate-dependent phosphofructokinase by fructose 2,6-bisphosphate (2000), IUBMB Life, 49, 149-152.
[Teramoto 2000] Teramoto, M.; Koshiishi, C.; Ashihara, H. Wound-induced respiration and pyrophosphate:fructose-6-phosphate phosphotransferase in potato tubers (2000), Z. Naturforsch. C, 55, 953-956.
[Theodorou 2001] Theodorou, M.E.; Kruger, N.J. Physiological relevance of fructose 2,6-bisphosphate in the regulation of spinach leaf pyrophosphate:fructose 6-phosphate 1-phosphotransferase (2001), Planta, 213, 147-157.
[Arimoto 2002] Arimoto, T.; Ansai, T.; Yu, W.; Turner, A.J.; Takehara, T. Kinetic analysis of PPi-dependent phosphofructokinase from Porphyromonas gingivalis (2002), FEMS Microbiol. Lett., 207, 35-38.
[Roberson 2001] Roberson, R.S.; Ronimus, R.S.; Gephard, S.; Morgan, H.W. Biochemical characterization of an active pyrophosphate-dependent phosphofructokinase from Treponema pallidum (2001), FEMS Microbiol. Lett., 194, 257-260.
[Siebers 2001] Siebers, B.; Hensel, R. Pyrophosphate-dependent phosphofructokinase from Thermoproteus tenax (2001), Methods Enzymol., 331, 54-62.
[Podesta 2003] Podesta, F.E.; Plaxton, W.C. Fluorescence study of ligand binding to potato tuber pyrophosphate-dependent phosphofructokinase: evidence for competitive binding between fructose-1,6-bisphosphate and fructose-2,6-bisphosphate (2003), Arch. Biochem. Biophys., 414, 101-107.
[Saavedra 2005] Saavedra, E.; Encalada, R.; Pineda, E.; Jasso-Chavez, R.; Moreno-Sanchez, R. Glycolysis in Entamoeba histolytica. Biochemical characterization of recombinant glycolytic enzymes and flux control analysis (2005), FEBS J., 272, 1767-1783.
[Suzuki 2005] Suzuki, M.; Hashioka, A.; Mimura, T.; Ashihara, H. Salt stress and glycolytic regulation in suspension-cultured cells of the mangrove tree, Bruguiera sexangula (2005), Physiol. Plant., 123, 246-253.
[Costa dos Santos 2003] Costa dos Santos, A.; Seixas da-Silva, W.; de Meis, L.; Galina, A. Proton transport in maize tonoplasts supported by fructose-1,6-bisphosphate cleavage. Pyrophosphate-dependent phosphofructokinase as a pyrophosphate-regenerating system (2003), Plant Physiol., 133, 885-892.
[Ferreyra 2006] Ferreyra, M.L.; Perotti, V.; Figueroa, C.M.; Garran, S.; Anderson, P.C.; Vazquez, D.; Iglesias, A.A.; Podesta, F.E. Carbohydrate metabolism and fruit quality are affected in frost-exposed Valencia orange fruit (2006), Physiol. Plant., 128, 224-236.
[Groenewald 2007] Groenewald, J.H.; Botha, F.C. Molecular and kinetic characterisation of sugarcane pyrophosphate: fructose-6-phosphate 1-phosphotransferase and its possible role in the sucrose accumulation phenotype (2007), Funct. Plant Biol., 34, 517-525.
[Reshetnikov 2008] Reshetnikov, A.S.; Rozova, O.N.; Khmelenina, V.N.; Mustakhimov, I.I.; Beschastny, A.P.; Murrell, J.C.; Trotsenko, Y.A. Characterization of the pyrophosphate-dependent 6-phosphofructokinase from Methylococcus capsulatus Bath (2008), FEMS Microbiol. Lett., 288, 202-210.
[Rozova 2012] Rozova, O.N.; Khmelenina, V.N.; Trotsenko, Y.A. Characterization of recombinant PPi-dependent 6-phosphofructokinases from Methylosinus trichosporium OB3b and Methylobacterium nodulans ORS 2060 (2012), Biochemistry (Moscow), 77, 288-295.
[Guo 2012] Guo, X.; Ronhovde, K.; Yuan, L.; Yao, B.; Soundararajan, M.P.; Elthon, T.; Zhang, C.; Holding, D.R. Pyrophosphate-dependent fructose-6-phosphate 1-phosphotransferase induction and attenuation of Hsp gene expression during endosperm modification in quality protein maize (2012), Plant Physiol., 158, 917-929.
[Rozova 2010] Rozova, O.N.; Khmelenina, V.N.; Vuilleumier, S.; Trotsenko, Y.A. Characterization of recombinant pyrophosphate-dependent 6-phosphofructokinase from halotolerant methanotroph Methylomicrobium alcaliphilum 20Z (2010), Res. Microbiol., 161, 861-868.
[Frese 2014] Frese, M.; Schatschneider, S.; Voss, J.; Vorhoelter, F.J.; Niehaus, K. Characterization of the pyrophosphate-dependent 6-phosphofructokinase from Xanthomonas campestris pv. campestris (2014), Arch. Biochem. Biophys., 546, 53-63.
[Koendjbiharie 2020] Koendjbiharie, J.G.; Hon, S.; Pabst, M.; Hooftman, R.; Stevenson, D.M.; Cui, J.; Amador-Noguez, D.; Lynd, L.R.; Olson, D.G.; van Kranenburg, R. The pentose phosphate pathway of cellulolytic clostridia relies on 6-phosphofructokinase instead of transaldolase (2020), J. Biol. Chem., 295, 1867-1878 .